OCA1 (SGD:S000005043)
GO-CAM causal activity model. Organism: Saccharomyces cerevisiae S288C.

Annotated activities:
- OCA1 acts in cellular response to oxidative stress [mutant phenotype: PMID 11408586]
- OCA1 has phosphatase activity [direct assay: PMID 40212001]
Other statements:
- OCA1 (located in cytoplasm) [high throughput direct assay: PMID 14562095]